Gene set: PHENYLPROPANOID_BIOSYNTHESIS
Species: Arabidopsis thaliana
Database: PlantGSEA
Description: phenylpropanoid biosynthesis
Collection: other

Genes (20):
- HCT (hydroxycinnamoyl-CoA shikimate/quinate hydroxycinnamoyl transferase)
- CCoAOMT1 (S-adenosyl-L-methionine-dependent methyltransferases superfamily protein)
- CCR1 (cinnamoyl coa reductase 1)
- ATCAD4 (GroES-like zinc-binding alcohol dehydrogenase family protein)
- 4CL5 (4-coumarate:CoA ligase 5)
- AT4G26220 (S-adenosyl-L-methionine-dependent methyltransferases superfamily protein)
- TSM1 (S-adenosyl-L-methionine-dependent methyltransferases superfamily protein)
- DCF (HXXXD-type acyl-transferase family protein)
- 4CL2 (4-coumarate:CoA ligase 2)
- CYP84A4 (Cytochrome P450 superfamily protein)
- CAD5 (cinnamyl alcohol dehydrogenase 5)
- CCR2 (cinnamoyl coa reductase)
- CYP98A3 (cytochrome P450, family 98, subfamily A, polypeptide 3)
- FACT (HXXXD-type acyl-transferase family protein)
- CCOAMT (caffeoyl-CoA 3-O-methyltransferase)
- AT1G24735 (S-adenosyl-L-methionine-dependent methyltransferases superfamily protein)
- RWP1 (HXXXD-type acyl-transferase family protein)
- 4CL3 (4-coumarate:CoA ligase 3)
- 4CL1 (4-coumarate:CoA ligase 1)
- FAH1
